Pathway figure: Transforming growth factor B (TGFB) signaling pathway
Paper: E3 Ubiquitin Ligases: Key Regulators of TGFβ Signaling in Cancer Progression. Abhishek Sinha, et al. Int J Mol Sci. 2021 Jan;22(2):476. PMC7825147, F1
Possible Homo sapiens genes, matched automatically to the figure's text: SMAD7, SMAD3, RHOA, SMAD2, SMAD4, MTOR, UNK, TF

Caption: Overview of the transforming growth factor β (TGFβ) signaling pathway. Canonical and non-canonical signaling are shown. TF corresponds to transcription factors. Signaling initiates with binding of TGFβ to the receptors and ends with regulating transcription of target genes. I and II represent TβRI and TβRII, phosphorylation is depicted by P.
